Pathway figure: Expression of GATA3 in MDA-MB-231 Triple-negative Breast Cancer Cells Induces a Growth Inhibitory Response to TGFß
Paper: Expression of GATA3 in MDA-MB-231 Triple-negative Breast Cancer Cells Induces a Growth Inhibitory Response to TGFß. Isabel M. Chu, et al. PLoS One. 2013;8(4):e61125. PMC3620110, F6
Automatic matches of the figure's words to Homo sapiens gene names (unchecked): ASF1B, MCM2, CDC45, MCM10, CDKN1A, AURKA, CDT1, CDK14, AURKB, BIRC5, RBL1, CDK1, CCNB2, INCENP, PCNA, MYBL2, CDC25A, CENPF, WDR76, ID2, GADD45B, CDC25C, TOP2A, CDCA8, CCNB1, PRIM1
Automatic matches of the figure's words to Mus musculus gene names (unchecked): Asf1b, Mcm2, Cdc45, Mcm10, Cdkn1a, Aurka, Cdt1, Cdk14, Aurkb, Birc5, Rbl1, Cdk1, Ccnb2, Incenp, Pcna, Mybl2, Ccna2, Cdc25a, Rfc2, Cenpf, Wdr76, Id2, Gadd45b, Cdc25c, Top2a, Mcm7, Cdca8, Ccnb1, Rfc5, Prim1

Caption: Network of genes that were differentially expressed between 231-Empty and 231-GATA3 by >1.5 fold and p<0.001 (Ingenuity Pathway Analysis). Green represents reduced gene expression upon TGFß1 stimulation compared to untreated cells and red represent increased gene expression compared to untreated cells. Intensity of the color represents the degree of change for (A) 231-Emtpy cells and (B) 231-GATA3 cells. Many more genes in this network are downregulated by TGFß1in 231-GATA3 cells compared to 231-Empty cells.
